Type: protein
Organism: Homo sapiens

Targets:
1. [this protein] up-regulates the activity of PLCB1. PMID 19279717
2. [this protein] up-regulates the activity of AXIN1 by binding. PMID 17529994
3. [this protein] up-regulates the activity of [this protein] by binding. PMID 17529994
4. [this protein] up-regulates GSK3B/Axin/APC (complex) by binding. PMID 17529994
5. [this protein] up-regulates the activity of LRP6 by binding. PMID 10196136
6. [this protein] up-regulates PARD6A by binding. PMID 23151663
7. [this protein] down-regulates the activity of RBPJ by binding. PMID 23132247

Regulator: DVL2
Identifier: O14641
Protein name: Segment polarity protein dishevelled homolog DVL-2